Teniposide Metabolism Pathway
Source: PathBank, through Pathway Commons. Organism: Homo sapiens.
Genes (2): CYP3A4, CYP3A5
Small molecules (2): formaldehyde; teniposide
Pathway Commons derived these pairs by rule from the database's reactions. Any PMIDs belong to those reactions, and may not test the pair.

Relations between its molecules:
- teniposide is consumed under control of CYP3A4, CYP3A5 [PMID 8114683].
- teniposide is used to produce formaldehyde.
- CYP3A4 controls production of formaldehyde [PMID 9586962].
- CYP3A5 controls production of formaldehyde.